Organism: Homo sapiens

Complexes listed under this subunit:
- [this subunit] x5 [PDB; PDB:6lhm]

Subunit: PYCR2